Pathway figure: Adiponectin and its receptors and schematic representation of adiponectin-induced signaling pathway
Paper: Adiponectin: Structure, Physiological Functions, Role in Diseases, and Effects of Nutrition. Kayvan Khoramipour, et al. Nutrients. 2021 Apr;13(4):1180. PMC8066826, F2
Automatic matches of the figure's words to Homo sapiens gene names (unchecked): ADIPOR1, ADIPOR2, APPL1, MTOR

Caption: Adiponectin and its receptors and schematic representation of adiponectin-induced signaling pathway. Adiponectin interacts with the C-terminus (carboxyl end) of receptors, which interacts with the protein-adaptive protein (APPL1) in most of the seven regions with its intramuscular N terminus. T-cadherin is a receptor with a high affinity for high molecular weight adiponectin (HMW) isoforms, leading to a complex cascade of events.
